Pathway figure: CLE signaling involved in immune response
Paper: CLE peptide signaling in plant-microbe interactions. Satoru Nakagami, et al. Front Plant Sci. 2024;15(NA). PMC11538016, F3
Possible Homo sapiens genes, matched automatically to the figure's text: ERVW-4, EIF2B5, RTRAF, SMCHD1, BAK1, DNAJC22, SERPINB6, GNAO1, GNAI1, GNAI2, GNAI3, GNAT1, GNAT2, GNAT3, GNAZ, GNAS, GNAL, GNAQ, GNA11, GNA14, GNA15, GNA12, GNA13, GABBR1, SARDH, SRL, NR1I2

Caption: Schematic model of CLE signaling involved in immune response. (A) Representative model of the conserved signaling pathway between CLE signaling and immune signaling. Peptide ligands are recognized by leucine-rich repeat receptor-like kinases (LRR-RLKs) with their co-receptors. The signals are transduced via receptor-like cytoplasmic kinases (RLCKs) and G proteins and dampened by phosphatases to regulate downstream transcription factors. (B-E) Schematic flowcharts of CLE signaling involving plant-pathogen interactions. (B-D) Involvement of CLE signaling in plant-bacterial pathogen interactions in Arabidopsis (B, C) and maize (D). (E) Involvement of WUS in plant-virus interaction in Arabidopsis. Dashed lines indicate putative or indirect pathways. Figure adapted from images created with BioRender.com
